EC 3.4.19.7: N-formylmethionyl-peptidase

Reaction catalysed:
- Release of an N-terminal, formyl-methionyl residue from a polypeptide
Other names: (fMet)-releasing enzyme
Comments:
- Highly specific for N-formylmethionyl-peptides.
- Will not cleave methionyl peptides or N-formyl derivatives of amino acids other than methionine.
- Isolated from liver.
- Inhibited by heavy metals and activated by chloride.
Class: Hydrolases (EC 3.-.-.-) > Acting on peptide bonds (peptidases) (EC 3.4.-.-) > Omega peptidases (EC 3.4.19.-)
